Formaldehyde
Gallus gallus, Comparative Toxicogenomics Database, MeSH D005557

Interactions in context:
- Formaldehyde affects the reaction [BRCA1 protein affects the susceptibility to Doxorubicin] (PMID 32876438)
- BRCA2 gene mutant form results in increased susceptibility to Formaldehyde (PMID 18056434)
- Formaldehyde affects the reaction [BRCA2 protein affects the susceptibility to Doxorubicin] (PMID 32876438)
- FANCD2 gene mutant form results in increased susceptibility to Formaldehyde (PMID 18056434)
- Formaldehyde affects the reaction [FANCD2 protein affects the susceptibility to Doxorubicin] (PMID 32876438)
- Formaldehyde affects the reaction [RAD54L protein affects the susceptibility to Doxorubicin] (PMID 32876438)

Effects on cell and tissue processes:
- dimedone inhibits the reaction [Formaldehyde results in increased cell death], in Lymphocytes, Cell Line, Tumor (PMID 32876438)
- Formaldehyde results in increased cell death, in Lymphocytes, Cell Line, Tumor (PMID 32876438)
- methoxyamine inhibits the reaction [Formaldehyde results in increased cell death], in Lymphocytes, Cell Line, Tumor (PMID 32876438)
- pimagedine inhibits the reaction [Formaldehyde results in increased cell death], in Lymphocytes, Cell Line, Tumor (PMID 32876438)
- Cadmium Chloride promotes the reaction [ferric nitrilotriacetate inhibits the reaction [[Glutethimide results in increased oxidative demethylation] which results in increased chemical synthesis of Formaldehyde]], in Hepatocytes, Cells, Cultured (PMID 2759551)
- ferric nitrilotriacetate inhibits the reaction [[Glutethimide results in increased oxidative demethylation] which results in increased chemical synthesis of Formaldehyde], in Hepatocytes, Cells, Cultured (PMID 2759551)
- [Glutethimide results in increased oxidative demethylation] which results in increased chemical synthesis of Formaldehyde, in Hepatocytes, Cells, Cultured (PMID 2759551)
- [Piperonyl Butoxide results in increased oxidative demethylation] which results in increased chemical synthesis of Formaldehyde, in Hepatocytes, Cells, Cultured (PMID 2759551)
- Proadifen promotes the reaction [ferric nitrilotriacetate inhibits the reaction [[Glutethimide results in increased oxidative demethylation] which results in increased chemical synthesis of Formaldehyde]], in Hepatocytes, Cells, Cultured (PMID 2759551)
- [Proadifen results in decreased oxidative demethylation] which results in decreased chemical synthesis of Formaldehyde, in Hepatocytes, Cells, Cultured (PMID 2759551)
